# References for The Bacterial Type III-Target Cell Pore (IIITCP) Family (TC 1.C.36)

Barta, M.L., N.E. Dickenson, M. Patil, A. Keightley, G.J. Wyckoff, W.D. Picking, W.L. Picking, and B.V. Geisbrecht. (2012). The structures of coiled-coil domains from type III secretion system translocators reveal homology to pore-forming toxins. J. Mol. Biol. 417: 395-405.
Chatterjee A., Caballero-Franco C., Bakker D., Totten S. and Jardim A. (2015). Pore-forming Activity of the Escherichia coli Type III Secretion System Protein EspD. J Biol Chem. 290(42):25579-94.
Chen, P., B.C. Russo, J.K. Duncan-Lowey, N. Bitar, K.T. Egger, and M.B. Goldberg. (2021). Topology and Contribution to the Pore Channel Lining of Plasma Membrane-Embedded Shigella flexneri Type 3 Secretion Translocase IpaB. mBio 12: e0302121.
Dacheux, D., J, Goure, J. Chabert, Y. Usson, and I. Attree. (2001). Pore-forming activity of type III system-secreted proteins leads to oncosis of Pseudomonas aeruginosa-infected macrophages. Mol. Microbiol. 40: 76-85.
Davis A.J., Mecsas J. (2006). Mutations in the Yersinia pseudotuberculosis type III secretion system needle protein, YscF, that specifically abrogate effector translocation into host cells. J Bacteriol. 189: 83-97.
Gershberg, J., M. Morhaim, I. Rostrovsky, J. Eichler, and N. Sal-Man. (2024). The sequence of events of enteropathogenic. ''s type III secretion system translocon assembly. iScience 27: 109108.
Hueck, C.J. (1998). Type III protein secretion systems in bacterial pathogens of animals and plants. Microbiol. Mol. Biol. Rev. 62: 379-433.
Hume, P.J., E.J. McGhie, R.D. Hayward, and V. Koronakis. (2003). The purified Shigella IpaB and Salmonella SipB translocators share biochemical properties and membrane topology. Mol. Microbiol. 49: 425-439.
Jenia, G., B. Dor, and S.M. Neta. (2021). Transmembrane domains of type III-secreted proteins affect bacterial-host interactions in enteropathogenic. Virulence 12: 902-917.
Lee, V.T. and O. Schneewind. (1999). Type III machines of pathogenic yersiniae secrete virulence factors into the extracellular milieu. Mol. Microbiol. 31: 1619-1629.
Luo, W. and M.S. Donnenberg. (2011). Interactions and predicted host membrane topology of the enteropathogenic Escherichia coli translocator protein EspB. J. Bacteriol. 193: 2972-2980.
McGhie, E.J., P.J. Hume, R.D. Hayward, J. Torres, and V. Koronakis. (2002). Topology of the Salmonella invasion protein SipB in a model bilayer. Mol. Microbiol. 44: 1309-1321.
Montagner, C., C. Arquint, and G.R. Cornelis. (2011). Translocators YopB and YopD from Yersinia enterocolitica form a multimeric integral membrane complex in eukaryotic cell membranes. J. Bacteriol. 193: 6923-6928.
Neyt, C. and G.R. Cornelis. (1999). Insertion of a Yop translocation pore into the macrophage plasma membrane byYersinia enterocolitica: requirement for translocators YopB and YopD, but not LcrG. Mol. Microbiol. 33: 971-981.
Nguyen, V.S., C. Jobichen, K.W. Tan, Y.W. Tan, S.L. Chan, K. Ramesh, Y. Yuan, Y. Hong, J. Seetharaman, K.Y. Leung, J. Sivaraman, and Y.K. Mok. (2015). Structure of AcrH-AopB Chaperone-Translocator Complex Reveals a Role for Membrane Hairpins in Type III Secretion System Translocon Assembly. Structure 23: 2022-2031.
Nikolaus, T., J. Deiwick, C. Rappl, J.A. Freeman, W. Schröder, S.I. Miller, and M. Hensel. (2001). SseBCD proteins are secreted by the Type III secretion system of Salmonella pathogenicity island 2 and function as a translocon. J. Bacteriol. 183: 6036-6045.
Nogawa, H., A. Kuwae, T. Matsuzawa, and A. Abe. (2004). The Type III secreted protein BopD in Bordetella bronchiseptica is complexed with BopB for pore formation on the host plasma membrane. J. Bacteriol. 186: 3806-3813.
Olsson, J., P.J. Edqvist, J.E. Bröms, A. Forsberg, H. Wolf-Watz, and M.S. Francis. (2004). The YopD translocator of Yersinia pseudotuberculosis is a multifunctional protein comprised of discrete domains. J. Bacteriol. 186: 4110-4123.
Romano, F.B., K.C. Rossi, C.G. Savva, A. Holzenburg, E.M. Clerico, and A.P. Heuck. (2011). Efficient Isolation of Pseudomonas aeruginosa Type III Secretion Translocators and Assembly of Heteromeric Transmembrane Pores in Model Membranes. Biochemistry 50: 7117-7131.
Romano, F.B., Y. Tang, K.C. Rossi, K.R. Monopoli, J.L. Ross, and A.P. Heuck. (2016). Type 3 Secretion translocators spontaneously assemble a hexadecameric transmembrane complex. J. Biol. Chem. [Epub: Ahead of Print]
Russo, B.C., J.K. Duncan, and M.B. Goldberg. (2019). Topological Analysis of the Type 3 Secretion System Translocon Pore Protein IpaC following Its Native Delivery to the Plasma Membrane during Infection. MBio 10:.
Ryndak, M.B., H. Chung, E. London, and J.B. Bliska. (2005). Role of predicted transmembrane domains for type III translocation, pore formation, and signaling by the Yersinia pseudotuberculosis YopB protein. Infect. Immun. 73: 2433-2443.
Schoehn, G., A.M. Di Guilmi, D. Lemaire, I. Attree, W. Weissenhorn, and A. Dessen. (2003). Oligomerization of type III secretion proteins PopB and PopD precedes pore formation in Pseudomonas. EMBO J. 22: 4957-4967.
Solomon, R., W. Zhang, G. McCrann, J.B. Bliska, and G.I. Viboud. (2015). Random Mutagenesis Identifies a C-Terminal Region of YopD Important for Yersinia Type III Secretion Function. PLoS One 10: e0120471.
Tang, Y., F.B. Romano, M. Breña, and A.P. Heuck. (2018). The type III secretion translocator PopB assists the insertion of the PopD translocator into host cell membranes. J. Biol. Chem. [Epub: Ahead of Print]
Tardy, F., F. Homblè, C. Neyt, R. Wattiez, G.R. Cornelis, J.-M. Ruysschaert, and V. Cabiaux. (1999). Yersinia enterocholitica type III secretion-translocation system: channel formation by secreted Yops. EMBO J. 18: 6793-6799.
Veenendaal, A.K., J.L. Hodgkinson, L. Schwarzer, D. Stabat, S.F. Zenk, and A.J. Blocker. (2007). The type III secretion system needle tip complex mediates host cell sensing and translocon insertion. Mol. Microbiol. 63: 1719-1730.
Wachter, C., C. Beinke, M. Mattes, and M.A. Schmidt. (1999). Insertion of EspD into epithelial target cell membranes by infecting enteropathogenic Escherichia coli. Mol. Microbiol. 31: 1695-1707.
Winans, S.C. (2004). Reciprocal regulation of bioluminescence and type III protein secretion in Vibrio harveyi and Vibrio parahaemolyticus in response to diffusible chemical signals. J. Bacteriol. 186: 3674-3676.
Zurawski, D.V. and M.A. Stein. (2004). The SP12-encoded SseA chaperone has discrete domains required for SseB stabilization and export, and binds within the C-terminus of SseB and SseD. Microbiology 150: 2055-2068.